FLT3 internal tandem duplication (ITD)
KEGG variant 2322v2, Homo sapiens
Type: Gain of function
Gene: FLT3  receptor-type tyrosine-protein kinase FLT3 precursor

Variations:
  FLT3-ITD; ClinVar: 16270

Networks:
  ERK signaling (cancer) (nt06210)
  PI3K signaling (cancer) (nt06214)
  JAK-STAT signaling (cancer) (nt06219)
  Acute myeloid leukemia (nt06275)
  MAPK signaling (nt06526)
  PI3K signaling (nt06530)

Diseases:
  Acute myeloid leukemia (H00003)

Drugs that target it:
  Gilteritinib (DG01948): D10800<JP/US>
  Midostaurin: D05029<US>
  Pexidartinib (DG02960): D11270 D11271<US>
  Quizartinib (DG01364): D09956<JP/US>

References:
  Stirewalt DL and Radich JP. The role of FLT3 in haematopoietic malignancies. Nat Rev Cancer 3:650-65 (2003) doi:10.1038/nrc1169
  Small D. FLT3 mutations: biology and treatment. Hematology Am Soc Hematol Educ Program 178-84 (2006) doi:10.1182/asheducation-2006.1.178
  Steffen B et al. The molecular pathogenesis of acute myeloid leukemia. Crit Rev Oncol Hematol 56:195-221 (2005) doi:10.1016/j.critrevonc.2004.10.012
  Kelly LM and Gilliland DG. Genetics of myeloid leukemias. Annu Rev Genomics Hum Genet 3:179-98 (2002) doi:10.1146/annurev.genom.3.032802.115046
